Organism: Homo sapiens

Regulation collected from pathway and interaction resources:
- AKT1 (RAC-alpha serine/threonine-protein kinase) inhibits (majority of sources) or activates [this complex] [KEGG-MEDICUS, SIGNOR; PMID 12150915, 19593385]
- AKT2 (RAC-beta serine/threonine-protein kinase) inhibits (majority of sources) or activates [this complex] [KEGG-MEDICUS, SIGNOR; PMID 19593385]
- MYCBP2 (E3 ubiquitin-protein ligase MYCBP2) inhibits [this complex] [SIGNOR; PMID 14559897]
- PRKAA1+PRKAA2+PRKAB1+PRKAB2+PRKAG1+PRKAG2+PRKAG3 complex activates [this complex] [SIGNOR; PMID 16959574]
- RPS6KA1 (Ribosomal protein S6 kinase alpha-1) inhibits [this complex] [SIGNOR; PMID 15342917]
- WDR45B (WD repeat domain phosphoinositide-interacting protein 3) activates [this complex] [SIGNOR; PMID 28561066]
- Signalling regulators without a cited paper, each activates (majority of sources) or inhibits [this complex]: AKT3 [KEGG-MEDICUS]

Intercellular roles and location: intracellular

Target: TSC1+TSC2
Identifier: complex of P49815_Q92574